# mRNA guanylyl transferase (capping complex)
Organism: Saccharomyces cerevisiae S288C
Source: CYC2008 curated catalogue

Subunits:
1. CEG1
2. CET1

Method: Affinity Capture-Western
References: PMID 3029058